KDF1: pathway-derived functional interactions
Reactome functional interaction network. Organism: Homo sapiens.

- KDF1 is acted on by [expression control] ZEB1.